Ligand: eganelisib
Type: synthetic organic

Targets:
1. phosphatidylinositol-4,5-bisphosphate 3-kinase catalytic subunit alpha [PIK3CA] (inhibitor, inhibition; pKd 7.8; human; PMID 27660692)
2. phosphatidylinositol-4,5-bisphosphate 3-kinase catalytic subunit beta [PIK3CB] (inhibitor, inhibition; pKd 7.1; human; PMID 27660692)
3. phosphatidylinositol-4,5-bisphosphate 3-kinase catalytic subunit delta [PIK3CD] (inhibitor, inhibition; pKd 7.6; human; PMID 27660692)
4. phosphatidylinositol-4,5-bisphosphate 3-kinase catalytic subunit gamma [PIK3CG] (inhibitor, inhibition, selective; pKd 9.5; human; PMID 27660692)